A KEGG ortholog group

## Reactions catalysed
3-Dehydro-L-gulonate 6-phosphate + H+ <=> L-Xylulose 5-phosphate + CO2 (R07125)

## Pathways
Pentose and glucuronate interconversions (map00040)
Ascorbate and aldarate metabolism (map00053)
Metabolic pathways (map01100)
Microbial metabolism in diverse environments (map01120)

## Modules
Ascorbate degradation, ascorbate => D-xylulose-5P (M00550)

## Functional classification
Enzymes > 4. Lyases > 4.1  Carbon-carbon lyases > 4.1.1  Carboxy-lyases > 4.1.1.85  this ortholog

This ortholog is 3-dehydro-L-gulonate-6-phosphate decarboxylase.
KEGG ortholog K03078
Symbol: ulaD, sgaH, sgbH
EC: 4.1.1.85

## Genes in model organisms
Escherichia coli K-12 MG1655: sgbH, ulaD

## Cross-references
COG: COG0269
GO: 0033982

## References
Yew WS and Gerlt JA. Utilization of L-ascorbate by Escherichia coli K-12: assignments of functions to products of the yjf-sga and yia-sgb operons. J Bacteriol 184:302-6 (2002) doi:10.1128/JB.184.1.302-306.2002
